Organism: Arthrobacter sp. (strain FB24)

Sub-pathway: 2,5-dioxopentanoate from D-glucarate
Step 2 of 2: Probable 5-dehydro-4-deoxyglucarate dehydratase, gene Arth_0037, UniProt A0JQW8, EC 4.2.1.41
  5-dehydro-4-deoxy-D-glucarate + H(+) = 2,5-dioxopentanoate + CO2 + H2O [RHEA:24608]
  Evidence for the pathway: by sequence model

Pathway: D-glucarate degradation (carbohydrate acid metabolism) in Arthrobacter sp. (strain FB24).
